Organism: Homo sapiens
Source: PhosphoSitePlus regulatory sites

Modified sites with a known effect (8):
- Y46 phosphorylation: KNKNRNRyRDVSPFD | domain Y_phosphatase | function: molecular association, regulation; enzymatic activity, altered; phosphorylation | protein binding: INSR (disrupted) | PMID 21487008; 31177093
- S50 phosphorylation: RNRYRDVsPFDHSRI | domain Y_phosphatase | function: molecular association, regulation; enzymatic activity, inhibited; enzymatic activity, induced | process: signaling pathway regulation | protein binding: INSR (disrupted) | note: insulin signaling- glucose metabolism | PMID 10480872; 11579209; 20615878; 23481236
- Y66 phosphorylation: LHQEDNDyINASLIK | domain Y_phosphatase | function: molecular association, regulation; enzymatic activity, induced | protein binding: INSR (induced) | PMID 8999839; 9355745
- Y152 phosphorylation: ISEDIKSyYTVRQLE | domain Y_phosphatase | function: molecular association, regulation | protein binding: INSR (induced) | PMID 8999839
- Y153 phosphorylation: SEDIKSYyTVRQLEL | domain Y_phosphatase | function: molecular association, regulation | protein binding: INSR (induced) | PMID 8999839
- S286 phosphorylation: KFIMGDSsVQDQWKE | function: enzymatic activity, induced | process: apoptosis, induced | note: S286 phosphorylation promotes mitotic cell death. | PMID 23348582
- K335 sumoylation: FPNHQWVkEETQEDK | function: enzymatic activity, inhibited | process: signaling pathway regulation | note: insulin signaling | PMID 17159996
- K347 sumoylation: EDKDCPIkEEKGSPL | function: enzymatic activity, inhibited | process: signaling pathway regulation | note: insulin signaling | PMID 17159996

Protein: PTPN1 (protein tyrosine phosphatase non-receptor type 1)
Protein type: EC 3.1.3.48; Motility/polarity/chemotaxis; PHOSPHATASE; Phosphatase; Protein phosphatase, tyrosine (non-receptor)
UniProt: P18031
